# tph-1, Protein TPH-1 (Caenorhabditis elegans)

Lipid-related gene in the LIPID MAPS Proteome Database (LMP008137). Gene ID 174227. UniProt G5EED8, Q2V4U7.

Synonyms: CELE_ZK1290.2
Cofactor: Note=Fe(2+) ion. ;
GO function: iron ion binding (IEA); tryptophan 5-monooxygenase activity (ISS)
GO process: dauer larval development (IMP); determination of adult lifespan (IMP); lipid storage (IMP); positive regulation of transforming growth factor beta receptor signaling pathway (IMP); regulation of oviposition (IMP); regulation of pharyngeal pumping (IMP); serotonin biosynthetic process from tryptophan (IMP)
GO component: intracellular (IDA)
Domains: ArAA_hydroxylase; ArAA_hydroxylase_Fe/CU_BS; Aromatic-AA_hydroxylase_C; Trp_5_mOase; Tyrosine_3-monooxygenase-like